Candidate Homo sapiens genes, from OCR of the figure and alias matching: MTOR, BCR, MDM2

Caption: Therapeutic modulation of EBV infection and associated signaling pathways. Strategies to inactivate EBV infection or EBV-associated oncogenic pathways have been explored in lymphoma cells. Many therapeutic targets have been identified. (1) Conventional chemotherapeutic agents or radiation target DNA. (2) Different strategies disrupting miRNAs can be offered. (3) EBV-specific cytotoxic T cells are engineered and reinfused to patients as immunoregulatory therapy approach. (4) Lytic cycle of EBV is induced by a couple of agents, and antiherpetic agents targeting virus in lytic cycle are added. Agents targeting the (5) NF-κB pathway, (6), PI3K/Akt pathway, (7) PKC pathway, or (8) MAPK pathway can be tried. Monoclonal antibodies, Brentuximab vedotin and Rituximab, are available targeting for (9) CD30 and (10) CD20, respectively.
Paper: EBV-positive diffuse large B-cell lymphoma of the elderly. Chi Young Ok, et al. Blood. 2013 Jul 18;122(3):328-340. PMC3779382, F6
Pathway figure: Therapeutic modulation of EBV infection and associated signaling pathways
